Ortholog: potassium channel subfamily V member 1
KEGG ortholog K04934
Symbol: KCNV1, KV8.1

[Functional classification]
- KEGG Orthology (KO) > Brite Hierarchies > Protein families: signaling and cellular processes > Ion channels
- Ion channels > Voltage-gated cation channels > Potassium channel, voltage-gated (Kv)

[Genes in model organisms]
- Homo sapiens (human): KCNV1
- Mus musculus (house mouse): Kcnv1
- Rattus norvegicus (rat): Kcnv1
- Danio rerio (zebrafish): kcnv1

[Cross-references]
- GO: 0005251
- TC: 1.A.1.2.9

[References]
- Hugnot JP et al. Kv8.1, a new neuronal potassium channel subunit with specific inhibitory properties towards Shab and Shaw channels. EMBO J 15:3322-31 (1996) PMID:8670833
- Castellano A et al. Identification and functional characterization of a K+ channel alpha-subunit with regulatory properties specific to brain. J Neurosci 17:4652-61 (1997) PMID:9169526
